TEMPOL-H
Rattus norvegicus, Comparative Toxicogenomics Database, MeSH C505333

TEMPOL-H results in increased expression of protein:
- Ucp2 (PMID 24591154)

Interactions in context:
- TEMPOL-H inhibits the reaction [Cadmium results in increased expression of ACTA2 protein] (PMID 39522715)
- TEMPOL-H inhibits the reaction [Cadmium results in decreased expression of AQP5 mRNA] (PMID 39522715)
- TEMPOL-H inhibits the reaction [Dichlorvos results in increased expression of ATM mRNA] (PMID 24369695)
- TEMPOL-H inhibits the reaction [Dichlorvos results in increased cleavage of CASP3 protein] (PMID 24369695)
- TEMPOL-H inhibits the reaction [Dichlorvos results in increased expression of CDC25A mRNA] (PMID 24369695)
- TEMPOL-H inhibits the reaction [Dichlorvos results in increased expression of CDC25A protein] (PMID 24369695)
- TEMPOL-H inhibits the reaction [Dichlorvos results in increased expression of CDKN1A mRNA] (PMID 24369695)
- TEMPOL-H inhibits the reaction [Dichlorvos results in increased expression of CDKN1A protein] (PMID 24369695)
- TEMPOL-H inhibits the reaction [Dichlorvos results in increased expression of CHEK2 mRNA] (PMID 24369695)
- TEMPOL-H inhibits the reaction [Dichlorvos results in increased expression of CHEK2 protein] (PMID 24369695)
- TEMPOL-H inhibits the reaction [Cadmium results in increased expression of DDIT3 protein] (PMID 39522715)
- TEMPOL-H inhibits the reaction [Cadmium results in increased expression of IL1B mRNA] (PMID 39522715)
- TEMPOL-H inhibits the reaction [Dichlorvos results in increased expression of ITGAM protein] (PMID 24369695)
- TEMPOL-H inhibits the reaction [Cadmium results in increased expression of MYD88 mRNA] (PMID 39522715)
- TEMPOL-H inhibits the reaction [Cadmium results in increased expression of NFKB1 mRNA] (PMID 39522715)
- TEMPOL-H inhibits the reaction [Dichlorvos results in increased expression of NOS2 mRNA] (PMID 24369695)
- TEMPOL-H inhibits the reaction [Dichlorvos results in increased expression of NOS2 protein] (PMID 24369695)
- TEMPOL-H inhibits the reaction [Dichlorvos results in increased expression of PRKDC mRNA] (PMID 24369695)
- TEMPOL-H inhibits the reaction [Cadmium results in increased expression of TLR4 mRNA] (PMID 39522715)
- TEMPOL-H inhibits the reaction [Cadmium results in increased expression of TNF protein] (PMID 39522715)
- TEMPOL-H inhibits the reaction [Dichlorvos results in increased expression of TP53 mRNA] (PMID 24369695)
- TEMPOL-H inhibits the reaction [Dichlorvos results in increased expression of TP53 protein] (PMID 24369695)
- TEMPOL-H inhibits the reaction [Cadmium results in decreased expression of TRPC1 protein] (PMID 39522715)

Effects on cell and tissue processes:
- TEMPOL-H inhibits the reaction [Cadmium results in increased apoptotic process], in Parotid Gland, Acinar Cells (PMID 39522715)
- TEMPOL-H inhibits the reaction [Dichlorvos results in increased cellular response to DNA damage stimulus], in Microglia, Cells, Cultured (PMID 24369695)
- TEMPOL-H inhibits the reaction [[Cadmium results in increased lipid oxidation] which results in increased abundance of Malondialdehyde], in Parotid Gland (PMID 39522715)
- TEMPOL-H inhibits the reaction [Dichlorvos results in increased microglial cell activation], in Microglia, Cells, Cultured (PMID 24369695)
- TEMPOL-H inhibits the reaction [Reverse Transcriptase Inhibitors results in decreased mitochondrial ATP synthesis coupled electron transport], in Myocytes, Cardiac, Mitochondria (PMID 24591154)
- TEMPOL-H inhibits the reaction [[Zidovudine co-treated with Didanosine] results in decreased mitochondrial ATP synthesis coupled electron transport], in Myocytes, Cardiac, Mitochondria (PMID 24591154)
- TEMPOL-H inhibits the reaction [Dichlorvos results in increased negative regulation of mitotic cell cycle], in Microglia, Cells, Cultured (PMID 24369695)
- TEMPOL-H inhibits the reaction [Dichlorvos results in increased nitric oxide biosynthetic process], in Microglia, Cells, Cultured (PMID 24369695)
- TEMPOL-H inhibits the reaction [Dichlorvos results in increased reactive oxygen species biosynthetic process], in Microglia, Cells, Cultured (PMID 24369695)
- TEMPOL-H inhibits the reaction [Dichlorvos results in increased release of cytochrome c from mitochondria], in Microglia, Cells, Cultured (PMID 24369695)
- TEMPOL-H inhibits the reaction [Cadmium results in decreased superoxide dismutase activity], in Parotid Gland (PMID 39522715)
